Type: protein
Organism: Homo sapiens

Curated causal relations that act on it:
1. SATB1 (DNA-binding protein SATB1) increases the expression of [this protein] by transcriptional regulation (indirect).
  Evidence (PMID 17343824; Homo sapiens): We found 59 up-regulated and 75 down-regulated genes in the K562-SATB1 cells that were not observed in the K562 cells. Partial genes that have special biological functions are listed in Table 1.

Regulated entity: TAF11
Identifier: Q15544
Protein name: Transcription initiation factor TFIID subunit 11